dGMP
KEGG compound C00362
Also called: 2'-Deoxyguanosine 5'-monophosphate; 2'-Deoxyguanosine 5'-phosphate; Deoxyguanylic acid; Deoxyguanosine monophosphate

Properties
Formula: C10H14N5O7P
Exact mass: 347.0631
Mol weight: 347.22

Reactions
dGTP + H2O <=> dGMP + Diphosphate (R01855, EC 3.6.1.-)
ATP + Deoxyguanosine <=> ADP + dGMP (R01967, EC 2.7.1.113, 2.7.1.145)
dGMP + H2O <=> Deoxyguanosine + Orthophosphate (R01968, EC 3.1.3.5, 3.1.3.89)
ATP + dGMP <=> ADP + dGDP (R02090, EC 2.7.4.12, 2.7.4.8)
ATP + dGMP + L-Aspartate <=> ADP + Orthophosphate + N6-Succino-2-amino-2'-deoxyadenylate (R12786, EC 6.3.4.25)

Pathways
Purine metabolism (map00230)
Metabolic pathways (map01100)
Nucleotide metabolism (map01232)

Classification
Compounds with biological roles > Nucleic acids > Nucleotides > Deoxyribonucleotides

Cross-references
CAS: 902-04-5
PubChem: 3653
ChEBI: 16192
KNApSAcK: C00019356
PDB-CCD: DG[PDBj] DGP[PDBj]
NIKKAJI: J195.198J
